Pathway: UMP biosynthesis via de novo pathway
Organism: Azotobacter vinelandii (strain DJ / ATCC BAA-1303)

Class: Pyrimidine metabolism

Sub-pathway: (S)-dihydroorotate from bicarbonate
Step 2 of 3: Aspartate carbamoyltransferase catalytic subunit, gene pyrB (Avin_03120), UniProt C1DI75, EC 2.1.3.2
  carbamoyl phosphate + L-aspartate = N-carbamoyl-L-aspartate + phosphate + H(+) [RHEA:20013]
  Function: Catalyzes the condensation of carbamoyl phosphate and aspartate to form carbamoyl aspartate and inorganic phosphate, the committed step in the de novo pyrimidine nucleotide biosynthesis pathway.
  Evidence for the pathway: by sequence model
Step 3 of 3: Dihydroorotase, gene pyrC (Avin_14070), UniProt C1DQV1, EC 3.5.2.3
  (S)-dihydroorotate + H2O = N-carbamoyl-L-aspartate + H(+) [RHEA:24296]
  Cofactors: Zn(2+)
  Function: Catalyzes the reversible cyclization of carbamoyl aspartate to dihydroorotate.
  Evidence for the pathway: by sequence model

Sub-pathway: orotate from (S)-dihydroorotate (quinone route)
Step 1 of 1: Dihydroorotate dehydrogenase (quinone), gene pyrD (Avin_18900), UniProt C1DDY1, EC 1.3.5.2
  (S)-dihydroorotate + a quinone = orotate + a quinol [RHEA:30187]
  Cofactors: FMN
  Location: Cell membrane; Peripheral membrane protein
  Evidence for the pathway: by sequence model

Sub-pathway: UMP from orotate
Step 1 of 2: Orotate phosphoribosyltransferase, gene pyrE (Avin_02880), UniProt C1DI51, EC 2.4.2.10
  orotidine 5'-phosphate + diphosphate = orotate + 5-phospho-alpha-D-ribose 1-diphosphate [RHEA:10380]
  Cofactors: Mg(2+)
  Evidence for the pathway: by sequence model
